The complex nature of oestrogen signalling in breast cancer: enemy or ally?
The complex nature of oestrogen signalling in breast cancer: enemy or ally?. Yulia Lipovka, et al. Biosci Rep. 2016 Jun;36(3):e00352. PMC5293589, F2

(A) The direct transcriptional pathway involves interaction of ER dimers with EREs within the DNA sequence to modulate gene regulation. (B) The indirect transcriptional pathway involves protein–protein interaction of the ER dimers with transcription factors (TF) to regulate gene transcription. (C) The non-transcriptional pathway involves a subclass of classical ERs and GPER1 to trigger signal transduction cascades in response to E2 stimulation.

Automatic matches of the figure's words to Homo sapiens gene names (unchecked): GPER1, CA2, TF
